# 2-Hydroxy-beta-keto-L-tyrosyl-[pcp]
KEGG compound C12467

Properties
  Formula: C9H8NO4SR

Reactions
  beta-Keto-L-tyrosyl-[pcp] <=> 2-Hydroxy-beta-keto-L-tyrosyl-[pcp] (R06764)
  2-Hydroxy-beta-keto-L-tyrosyl-[pcp] <=> 3-Amino-4,7-dihydroxycoumarin (R06765)

Pathways
  Novobiocin biosynthesis (map00401)
  Metabolic pathways (map01100)
  Biosynthesis of secondary metabolites (map01110)

Comment
  Generic compound in reaction hierarchy
  R = PCP (peptidyl carrier protein)

Cross-references
  PubChem: 582857
